Phenobarbital
Cricetinae, Comparative Toxicogenomics Database, MeSH D010634

Phenobarbital results in decreased expression of protein:
- TSHB (PMID 20932986)

Interactions in context:
- Phenobarbital results in increased expression of and results in increased activity of UGT1A1 protein (PMID 20932986)
